Berzins2022 - Crypthecodinium cohnii medium scale model (BioModels MODEL2112300001): Pentose phosphate pathway
Organism: Crypthecodinium cohnii
7 reactions.

1. 6-phosphogluconolactonase, EC 3.1.1.31
   H2O + D-Glucono-1,5-lactone 6-phosphate ⇌ 6-Phospho-D-gluconate  (cytoplasm)
   Note: Included by getKEGGModelForOrganism (using HMMs)

2. 6-phospho-D-gluconate:NAD+ 2-oxidoreductase (decarboxylating), EC 1.1.1.343, 1.1.1.351
   NAD+ + 6-Phospho-D-gluconate ⇌ NADH + CO2 + H+ + D-Ribulose 5-phosphate  (cytoplasm)
   Note: Included by getKEGGModelForOrganism (using HMMs)

3. D-ribose-5-phosphate aldose-ketose-isomerase, EC 5.3.1.6
   D-Ribose 5-phosphate ⇌ D-Ribulose 5-phosphate  (cytoplasm)
   Note: Included by getKEGGModelForOrganism (using HMMs)

4. Ribulose 5-phosphate 3-epimerase, EC 5.1.3.1
   D-Ribulose 5-phosphate ⇌ D-Xylulose 5-phosphate  (cytoplasm)
   Note: Included by getKEGGModelForOrganism (using HMMs)

5. sedoheptulose-7-phosphate:D-glyceraldehyde-3-phosphate glycolaldehyde transferase, EC 2.2.1.1
   D-Glyceraldehyde 3-phosphate + Sedoheptulose 7-phosphate ⇌ D-Ribose 5-phosphate + D-Xylulose 5-phosphate  (cytoplasm)
   Note: Included by getKEGGModelForOrganism (using HMMs)

6. ATP:D-ribose 5-phosphotransferase, EC 2.7.1.15
   ATP + D-Ribose ⇌ ADP + D-Ribose 5-phosphate  (cytoplasm)
   Note: Included by getKEGGModelForOrganism (using HMMs)

7. Transaldolase, EC 2.2.1.2
   D-Glyceraldehyde 3-phosphate + Sedoheptulose 7-phosphate ⇌ D-Fructose 6-phosphate + D-Erythrose 4-phosphate  (cytoplasm)
   Note: Included by getKEGGModelForOrganism (using HMMs)